Left side:
- holo-[polyketide synthase]: GENERIC:18421; reactive part O-(pantetheine-4'-phosphoryl)-L-serine residue (CHEBI:64479)
- acetyl-CoA [acetyl-CoA(4−)]: CHEBI:57288; formula C23H34N7O17P3S, charge -4; SMILES CC(=O)SCCNC(=O)CCNC(=O)[C@H](O)C(C)(C)COP(=O)([O-])OP(=O)([O-])OC[C@H]1O[C@@H](n2cnc3c(N)ncnc32)[C@H](O)[C@@H]1OP(=O)([O-])[O-]
- 5 x malonyl-CoA [malonyl-CoA(5−)]: CHEBI:57384; formula C24H33N7O19P3S, charge -5; SMILES CC(C)(COP(=O)([O-])OP(=O)([O-])OC[C@H]1O[C@@H](n2cnc3c(N)ncnc32)[C@H](O)[C@@H]1OP(=O)([O-])[O-])[C@@H](O)C(=O)NCCC(=O)NCCSC(=O)CC(=O)[O-]
- 5 x NADPH [NADPH(4−)]: CHEBI:57783; formula C21H26N7O17P3, charge -4; SMILES NC(=O)C1=CN([C@@H]2O[C@H](COP(=O)([O-])OP(=O)([O-])OC[C@H]3O[C@@H](n4cnc5c(N)ncnc54)[C@H](OP(=O)([O-])[O-])[C@@H]3O)[C@@H](O)[C@H]2O)C=CC1
- 10 x H(+) [hydron]: CHEBI:15378; formula H, charge 1; SMILES [H+]
Right side:
- dodecapentaneoyl-[polyketide synthase]: GENERIC:18432; reactive part O-[S-dodecapentaenoylpantetheine-4'-phosphoryl]serine residue (CHEBI:193519)
- 5 x CO2 [carbon dioxide]: CHEBI:16526; formula CO2, charge 0; SMILES O=C=O
- 5 x NADP(+) [NADP(3−)]: CHEBI:58349; formula C21H25N7O17P3, charge -3; SMILES NC(=O)c1ccc[n+]([C@@H]2O[C@H](COP(=O)([O-])OP(=O)([O-])OC[C@H]3O[C@@H](n4cnc5c(N)ncnc54)[C@H](OP(=O)([O-])[O-])[C@@H]3O)[C@@H](O)[C@H]2O)c1
- 5 x H2O [water]: CHEBI:15377; formula H2O, charge 0; SMILES O
- 6 x CoA [coenzyme A(4−)]: CHEBI:57287; formula C21H32N7O16P3S, charge -4; SMILES CC(C)(COP(=O)([O-])OP(=O)([O-])OC[C@H]1O[C@@H](n2cnc3c(N)ncnc32)[C@H](O)[C@@H]1OP(=O)([O-])[O-])[C@@H](O)C(=O)NCCC(=O)NCCS
Reaction SMILES (left to right): *N[C@@H](COP(=O)([O-])OCC(C)(C)[C@@H](O)C(=O)NCCC(=O)NCCS)C(*)=O.CC(C)(COP(=O)([O-])OP(=O)([O-])OC[C@H]1O[C@@H](N2C=NC3=C2N=CN=C3N)[C@H](O)[C@@H]1OP(=O)([O-])[O-])[C@@H](O)C(=O)NCCC(=O)NCCSC(=O)CC(=O)[O-].CC(C)(COP(=O)([O-])OP(=O)([O-])OC[C@H]1O[C@@H](N2C=NC3=C2N=CN=C3N)[C@H](O)[C@@H]1OP(=O)([O-])[O-])[C@@H](O)C(=O)NCCC(=O)NCCSC(=O)CC(=O)[O-].CC(C)(COP(=O)([O-])OP(=O)([O-])OC[C@H]1O[C@@H](N2C=NC3=C2N=CN=C3N)[C@H](O)[C@@H]1OP(=O)([O-])[O-])[C@@H](O)C(=O)NCCC(=O)NCCSC(=O)CC(=O)[O-].CC(C)(COP(=O)([O-])OP(=O)([O-])OC[C@H]1O[C@@H](N2C=NC3=C2N=CN=C3N)[C@H](O)[C@@H]1OP(=O)([O-])[O-])[C@@H](O)C(=O)NCCC(=O)NCCSC(=O)CC(=O)[O-].CC(C)(COP(=O)([O-])OP(=O)([O-])OC[C@H]1O[C@@H](N2C=NC3=C2N=CN=C3N)[C@H](O)[C@@H]1OP(=O)([O-])[O-])[C@@H](O)C(=O)NCCC(=O)NCCSC(=O)CC(=O)[O-].CC(=O)SCCNC(=O)CCNC(=O)[C@H](O)C(C)(C)COP(=O)([O-])OP(=O)([O-])OC[C@H]1O[C@@H](N2C=NC3=C2N=CN=C3N)[C@H](O)[C@@H]1OP(=O)([O-])[O-].NC(=O)C1=CN([C@@H]2O[C@H](COP(=O)([O-])OP(=O)([O-])OC[C@H]3O[C@@H](N4C=NC5=C4N=CN=C5N)[C@H](OP(=O)([O-])[O-])[C@@H]3O)[C@@H](O)[C@H]2O)C=CC1.NC(=O)C1=CN([C@@H]2O[C@H](COP(=O)([O-])OP(=O)([O-])OC[C@H]3O[C@@H](N4C=NC5=C4N=CN=C5N)[C@H](OP(=O)([O-])[O-])[C@@H]3O)[C@@H](O)[C@H]2O)C=CC1.NC(=O)C1=CN([C@@H]2O[C@H](COP(=O)([O-])OP(=O)([O-])OC[C@H]3O[C@@H](N4C=NC5=C4N=CN=C5N)[C@H](OP(=O)([O-])[O-])[C@@H]3O)[C@@H](O)[C@H]2O)C=CC1.NC(=O)C1=CN([C@@H]2O[C@H](COP(=O)([O-])OP(=O)([O-])OC[C@H]3O[C@@H](N4C=NC5=C4N=CN=C5N)[C@H](OP(=O)([O-])[O-])[C@@H]3O)[C@@H](O)[C@H]2O)C=CC1.NC(=O)C1=CN([C@@H]2O[C@H](COP(=O)([O-])OP(=O)([O-])OC[C@H]3O[C@@H](N4C=NC5=C4N=CN=C5N)[C@H](OP(=O)([O-])[O-])[C@@H]3O)[C@@H](O)[C@H]2O)C=CC1.[H+].[H+].[H+].[H+].[H+].[H+].[H+].[H+].[H+].[H+]>>*N[C@@H](COP(=O)([O-])OCC(C)(C)[C@@H](O)C(=O)NCCC(=O)NCCSC(=O)/C=C/C=C/C=C/C=C/C=C/C)C(*)=O.O=C=O.O=C=O.O=C=O.O=C=O.O=C=O.NC(=O)C1=CC=C[N+]([C@@H]2O[C@H](COP(=O)([O-])OP(=O)([O-])OC[C@H]3O[C@@H](N4C=NC5=C4N=CN=C5N)[C@H](OP(=O)([O-])[O-])[C@@H]3O)[C@@H](O)[C@H]2O)=C1.NC(=O)C1=CC=C[N+]([C@@H]2O[C@H](COP(=O)([O-])OP(=O)([O-])OC[C@H]3O[C@@H](N4C=NC5=C4N=CN=C5N)[C@H](OP(=O)([O-])[O-])[C@@H]3O)[C@@H](O)[C@H]2O)=C1.NC(=O)C1=CC=C[N+]([C@@H]2O[C@H](COP(=O)([O-])OP(=O)([O-])OC[C@H]3O[C@@H](N4C=NC5=C4N=CN=C5N)[C@H](OP(=O)([O-])[O-])[C@@H]3O)[C@@H](O)[C@H]2O)=C1.NC(=O)C1=CC=C[N+]([C@@H]2O[C@H](COP(=O)([O-])OP(=O)([O-])OC[C@H]3O[C@@H](N4C=NC5=C4N=CN=C5N)[C@H](OP(=O)([O-])[O-])[C@@H]3O)[C@@H](O)[C@H]2O)=C1.NC(=O)C1=CC=C[N+]([C@@H]2O[C@H](COP(=O)([O-])OP(=O)([O-])OC[C@H]3O[C@@H](N4C=NC5=C4N=CN=C5N)[C@H](OP(=O)([O-])[O-])[C@@H]3O)[C@@H](O)[C@H]2O)=C1.CC(C)(COP(=O)([O-])OP(=O)([O-])OC[C@H]1O[C@@H](N2C=NC3=C2N=CN=C3N)[C@H](O)[C@@H]1OP(=O)([O-])[O-])[C@@H](O)C(=O)NCCC(=O)NCCS.CC(C)(COP(=O)([O-])OP(=O)([O-])OC[C@H]1O[C@@H](N2C=NC3=C2N=CN=C3N)[C@H](O)[C@@H]1OP(=O)([O-])[O-])[C@@H](O)C(=O)NCCC(=O)NCCS.CC(C)(COP(=O)([O-])OP(=O)([O-])OC[C@H]1O[C@@H](N2C=NC3=C2N=CN=C3N)[C@H](O)[C@@H]1OP(=O)([O-])[O-])[C@@H](O)C(=O)NCCC(=O)NCCS.CC(C)(COP(=O)([O-])OP(=O)([O-])OC[C@H]1O[C@@H](N2C=NC3=C2N=CN=C3N)[C@H](O)[C@@H]1OP(=O)([O-])[O-])[C@@H](O)C(=O)NCCC(=O)NCCS.CC(C)(COP(=O)([O-])OP(=O)([O-])OC[C@H]1O[C@@H](N2C=NC3=C2N=CN=C3N)[C@H](O)[C@@H]1OP(=O)([O-])[O-])[C@@H](O)C(=O)NCCC(=O)NCCS.CC(C)(COP(=O)([O-])OP(=O)([O-])OC[C@H]1O[C@@H](N2C=NC3=C2N=CN=C3N)[C@H](O)[C@@H]1OP(=O)([O-])[O-])[C@@H](O)C(=O)NCCC(=O)NCCS.[H]O[H].[H]O[H].[H]O[H].[H]O[H].[H]O[H]
Status: approved, chemically balanced.

Enzymes curated in Swiss-Prot (1 proteins, 1 organisms):
- Aspergillus fumigatus (strain ATCC MYA-4609 / CBS 101355 / FGSC A1100 / Af293) (Neosartorya fumigata): af370, Fumagillin dodecapentaenoate synthase af370 (Q4WAY3; physiological direction left-to-right; experimental; PMID:23488861)

Literature: PMID:23488861

These participants make up RHEA:74727: holo-[polyketide synthase] + 5 malonyl-CoA + acetyl-CoA + 5 NADPH + 10 H(+) = dodecapentaneoyl-[polyketide synthase] + 5 CO2 + 5 NADP(+) + 6 CoA + 5 H2O
Cross-references: MetaCyc RXN-23545
